A biosynthetic gene cluster
Organism: Aphanizomenon sp. 22D11 (NCBI taxon 459668)
Biosynthetic class: NRPS, Type I; PKS
Locus: GQ385960.1
Annotation: completeness unknown, quality questionable.

Genes, in cluster order
- cyrC (ADF88263.1; 332 aa, - strand): polyketide synthase. predicted role: biosynthetic, additional; domain order PKS_KS(Hybrid-KS)
- cyrA (ADF88264.1; 391 aa, + strand): amidinotransferase
- cyrB (ADF88265.1; 1394 aa, + strand): mixed nonribosomal peptide synthetase/ polyketide synthase. predicted role: biosynthetic; domain order AMP-binding - PCP - PKS_KS(Hybrid-KS) - PKS_AT

References: PMID 20430808

This cluster makes cylindrospermopsin (MIBiG BGC0000980).

Compounds
- cylindrospermopsin: C15H21N5O7S, 415.1162 Da; SMILES C[C@H]1[C@H](C[C@@H]2C[C@@H](NC3=NC[C@H]1N23)[C@@H](C4=CC(=O)NC(=O)N4)O)OS(=O)(=O)O; database ids pubchem:115005